Ras GTPases
Signalling relations curated in SPIKE. Organism: Homo sapiens.

Family with members: HRAS, NRAS, KRAS
Member of: activated RAF complex (complex); RAS:RAF (complex); GTP-Ras (complex); GDP-Ras (complex)
Upstream: RASGEFs activates (+) Ras GTPases [Boguski 1993, PMID 8259209]
Upstream: GRB2-SOS1/2 activates (+) Ras GTPases [Rozakis-Adcock 1993, PMID 8479540] [Lowenstein 1992, PMID 1322798] [Buday 1993, PMID 8490966]
Upstream: let-7 inhibits (-) Ras GTPases by mrna stability [Boyerinas 2010, PMID 19779035] [Ohshima 2010, PMID 20949044]
Upstream: SOS1 activates (+) the regulation of GTP-Ras by GDP-Ras, acting on Ras GTPases [Dunn 2005, PMID 15746962]
Downstream: Ras GTPases activates (+) RAL-GEFs by physical interaction [Neel 2011, PMID 21779498]
Downstream: Ras GTPases activates (+) PI3K, acting on PI3K - p110 [Castellano 2011, PMID 21779497] [Yadav 2011, PMID 21480388] [Samstag 2005, PMID 16083947] [Rodriguez-Viciana 1994, PMID 8052307] [Fujioka 2011, PMID 21283725]
Downstream: Ras GTPases activates (+) RAF [Dent 2003, PMID 12947395]
Downstream: Ras GTPases activates (+) RAF1 by physical interaction [Bos 1997, PMID 9395281]
Downstream: Ras GTPases activates (+) CDKN2A by transcription regulation. P14 ARF [Cory S 2002, PMID 12209154]
Downstream: Ras GTPases activates (+) NFkB, acting on NFkB_sub_II [Cory S 2002, PMID 12209154]